CLN8
Type: protein
Organism: Homo sapiens
Identifier: Q9UBY8
Protein name: Protein CLN8

Targets:
CLN8 up-regulates the activity of PPP2CA by binding. PMID 30453012
CLN8 down-regulates the activity of SET by binding. PMID 30453012